Pathway: gluconeogenesis
Organism: Aspergillus nidulans (strain FGSC A4 / ATCC 38163 / CBS 112.46 / NRRL 194 / M139) (Emericella nidulans)

Class: Carbohydrate biosynthesis

Member: Phosphoenolpyruvate carboxykinase (ATP), gene acuF, UniProt Q96UL8, EC 4.1.1.49
  oxaloacetate + ATP = phosphoenolpyruvate + ADP + CO2 [RHEA:18617]
Member: Triosephosphate isomerase, gene tpiA, UniProt P04828, EC 5.3.1.1
  D-glyceraldehyde 3-phosphate = dihydroxyacetone phosphate [RHEA:18585]
